Curated chemical-gene interactions, Comparative Toxicogenomics Database (part 14 of 27)
Organism: Mus musculus

- [the compound deficiency co-treated with Choline deficiency co-treated with Folic Acid deficiency] results in decreased expression of MACO1 mRNA (PMID 20938992)
- [the compound deficiency co-treated with Choline deficiency co-treated with Folic Acid deficiency] results in decreased methylation of MACROH2A1 gene (PMID 20938992)
- [the compound deficiency co-treated with Choline deficiency co-treated with Folic Acid deficiency] results in increased expression of MACROH2A3 mRNA (PMID 20938992)
- [the compound deficiency co-treated with Choline deficiency co-treated with Folic Acid deficiency] results in decreased expression of MADD mRNA (PMID 20938992)
- [the compound deficiency co-treated with Choline deficiency co-treated with Folic Acid deficiency] results in decreased methylation of MAFB gene (PMID 20938992)
- [the compound deficiency co-treated with Choline deficiency co-treated with Folic Acid deficiency] results in decreased methylation of MAFF gene (PMID 20938992)
- [the compound deficiency co-treated with Choline deficiency co-treated with Folic Acid deficiency] results in decreased methylation of MAGED1 gene (PMID 20938992)
- [the compound deficiency co-treated with Choline deficiency co-treated with Folic Acid deficiency] results in increased expression of MAGED2 mRNA (PMID 20938992)
- [the compound deficiency co-treated with Choline deficiency co-treated with Folic Acid deficiency] results in increased methylation of MAGEE1 gene (PMID 20938992)
- [the compound deficiency co-treated with Choline deficiency co-treated with Folic Acid deficiency] results in decreased methylation of MAGI1 gene (PMID 20938992)
- [the compound deficiency co-treated with Choline deficiency co-treated with Folic Acid deficiency] results in decreased methylation of and results in increased expression of MAL (PMID 20938992)
- [the compound deficiency co-treated with Choline deficiency co-treated with Folic Acid deficiency] results in decreased methylation of MAL gene (PMID 20938992)
- [the compound deficiency co-treated with Choline deficiency co-treated with Folic Acid deficiency] results in increased expression of MAL mRNA (PMID 20938992)
- [the compound deficiency co-treated with Choline deficiency co-treated with Folic Acid deficiency] results in increased expression of MAMDC2 mRNA (PMID 20938992)
- [the compound deficiency co-treated with Choline deficiency co-treated with Folic Acid deficiency] results in increased methylation of MAML1 gene (PMID 20938992)
- [the compound deficiency co-treated with Choline deficiency co-treated with Folic Acid deficiency] results in decreased expression of MAN1A mRNA (PMID 20938992)
- [the compound deficiency co-treated with Choline deficiency co-treated with Folic Acid deficiency] results in decreased methylation of MAN1C1 gene (PMID 20938992)
- [the compound deficiency co-treated with Choline deficiency co-treated with Folic Acid deficiency] results in decreased methylation of MAN2A1 gene (PMID 20938992)
- [the compound deficiency co-treated with Choline deficiency co-treated with Folic Acid deficiency] results in decreased expression of MAN2A2 mRNA (PMID 20938992)
- [the compound deficiency co-treated with Choline deficiency co-treated with Folic Acid deficiency] results in increased expression of MANSC1 mRNA (PMID 20938992)
- [the compound deficiency co-treated with Choline deficiency co-treated with Folic Acid deficiency] results in increased expression of MAOA mRNA (PMID 20938992)
- [the compound deficiency co-treated with Choline deficiency co-treated with Folic Acid deficiency] results in decreased methylation of MAP1S gene (PMID 20938992)
- [the compound deficiency co-treated with Choline deficiency co-treated with Folic Acid deficiency] results in increased expression of MAP2 mRNA (PMID 20938992)
- [the compound deficiency co-treated with Choline deficiency co-treated with Folic Acid deficiency] results in decreased expression of MAP2K5 mRNA (PMID 20938992)
- [the compound deficiency co-treated with Choline deficiency co-treated with Folic Acid deficiency] results in increased expression of MAP3K6 mRNA (PMID 20938992)
- [the compound deficiency co-treated with Choline deficiency co-treated with Folic Acid deficiency] results in decreased methylation of MAP3K8 gene (PMID 20938992)
- [the compound co-treated with Choline co-treated with Folic Acid co-treated with Betaine co-treated with Vitamin B 12 co-treated with Zinc] results in decreased expression of MAP4K1 mRNA (PMID 33549593)
- [the compound deficiency co-treated with Choline deficiency co-treated with Folic Acid deficiency] results in increased expression of MAP4K1 mRNA (PMID 20938992)
- [the compound deficiency co-treated with Choline deficiency co-treated with Folic Acid deficiency] results in increased expression of MAP4K4 mRNA (PMID 20938992)
- [the compound deficiency co-treated with Choline deficiency co-treated with Folic Acid deficiency] results in increased methylation of MAP6 gene (PMID 20938992)
- [the compound deficiency co-treated with Choline deficiency co-treated with Folic Acid deficiency] results in increased methylation of MAP7D1 gene (PMID 20938992)
- the compound inhibits the reaction [Gefitinib promotes the reaction [Urethane results in increased phosphorylation of MAPK1 protein]] (PMID 38521369)
- [the compound deficiency co-treated with Choline deficiency co-treated with Folic Acid deficiency] results in increased expression of MAPK13 mRNA (PMID 20938992)
- [the compound deficiency co-treated with Choline deficiency co-treated with Folic Acid deficiency] results in decreased methylation of MAPK15 gene (PMID 20938992)
- the compound inhibits the reaction [Gefitinib promotes the reaction [Urethane results in increased phosphorylation of MAPK3 protein]] (PMID 38521369)
- [the compound deficiency co-treated with Choline deficiency co-treated with Folic Acid deficiency] results in decreased methylation of MAPK4 gene (PMID 20938992)
- [the compound deficiency co-treated with Choline deficiency] results in increased phosphorylation of MAPK8 protein (PMID 23038002)
- Tamoxifen inhibits the reaction [[the compound deficiency co-treated with Choline deficiency] results in increased phosphorylation of MAPK8 protein] (PMID 23038002)
- [the compound deficiency co-treated with Choline deficiency co-treated with Folic Acid deficiency] results in increased expression of MAPK8IP1 mRNA (PMID 20938992)
- [the compound deficiency co-treated with Choline deficiency co-treated with Folic Acid deficiency] results in decreased methylation of MAPK9 gene (PMID 20938992)
- [the compound deficiency co-treated with Choline deficiency] results in increased phosphorylation of MAPK9 protein (PMID 23038002)
- Tamoxifen inhibits the reaction [[the compound deficiency co-treated with Choline deficiency] results in increased phosphorylation of MAPK9 protein] (PMID 23038002)
- [the compound deficiency co-treated with Choline deficiency co-treated with Folic Acid deficiency] results in increased expression of MARCKS mRNA (PMID 20938992)
- [the compound deficiency co-treated with Choline deficiency co-treated with Folic Acid deficiency] results in increased methylation of MARK1 gene (PMID 20938992)
- [the compound deficiency co-treated with Choline deficiency co-treated with Folic Acid deficiency] results in decreased methylation of MARS1 gene (PMID 20938992)
- [the compound deficiency co-treated with Choline deficiency co-treated with Folic Acid deficiency] results in decreased methylation of MARS2 gene (PMID 20938992)
- [the compound deficiency co-treated with Choline deficiency co-treated with Folic Acid deficiency] results in increased expression of MARVELD3 mRNA (PMID 20938992)
- [the compound deficiency co-treated with Choline deficiency co-treated with Folic Acid deficiency] results in increased expression of MAS1 mRNA (PMID 20938992)
- [the compound deficiency co-treated with Choline deficiency co-treated with Folic Acid deficiency] results in decreased expression of MASP1 mRNA (PMID 20938992)
- [the compound deficiency co-treated with Choline deficiency co-treated with Folic Acid deficiency] results in increased expression of MAT2A mRNA (PMID 20938992)
- [the compound deficiency co-treated with Choline deficiency co-treated with Folic Acid deficiency] results in increased expression of MATK mRNA (PMID 20938992)
- [the compound deficiency co-treated with Choline deficiency co-treated with Folic Acid deficiency] results in increased expression of MATN2 mRNA (PMID 20938992)
- [the compound deficiency co-treated with Choline deficiency co-treated with Folic Acid deficiency] results in decreased expression of MBD1 mRNA (PMID 20938992)
- [the compound deficiency co-treated with Choline deficiency co-treated with Folic Acid deficiency] results in decreased methylation of MBD2 gene (PMID 20938992)
- [the compound deficiency co-treated with Choline deficiency co-treated with Folic Acid deficiency] results in decreased methylation of MBNL3 gene (PMID 20938992)
- [the compound deficiency co-treated with Choline deficiency co-treated with Folic Acid deficiency] results in increased expression of MBOAT1 mRNA (PMID 20938992)
- [the compound deficiency co-treated with Choline deficiency co-treated with Folic Acid deficiency] results in increased expression of MBOAT2 mRNA (PMID 20938992)
- [the compound deficiency co-treated with Choline deficiency co-treated with Folic Acid deficiency] results in decreased methylation of MBOAT7 gene (PMID 20938992)
- [the compound deficiency co-treated with Choline deficiency co-treated with Folic Acid deficiency] results in increased expression of MBP mRNA (PMID 20938992)
- [the compound deficiency co-treated with Choline deficiency co-treated with Folic Acid deficiency] results in increased methylation of MCAM gene (PMID 20938992)
- [the compound deficiency co-treated with Choline deficiency co-treated with Folic Acid deficiency] results in decreased methylation of MCC gene (PMID 20938992)
- [the compound deficiency co-treated with Choline deficiency co-treated with Folic Acid deficiency] results in decreased expression of MCCC2 mRNA (PMID 20938992)
- [the compound deficiency co-treated with Choline deficiency co-treated with Folic Acid deficiency] results in increased expression of MCM2 mRNA (PMID 20938992)
- [the compound co-treated with Choline co-treated with Folic Acid co-treated with Betaine co-treated with Vitamin B 12 co-treated with Zinc co-treated with Phenobarbital] results in increased expression of MCM5 mRNA (PMID 33549593)
- [the compound co-treated with Choline co-treated with Folic Acid co-treated with Betaine co-treated with Vitamin B 12 co-treated with Zinc co-treated with Phenobarbital] results in increased expression of MCM6 mRNA (PMID 33549593)
- [the compound deficiency co-treated with Choline deficiency co-treated with Folic Acid deficiency] results in increased expression of MCM6 mRNA (PMID 20938992)
- [the compound deficiency co-treated with Choline deficiency co-treated with Folic Acid deficiency] results in increased methylation of MCM7 gene (PMID 20938992)
- [the compound deficiency co-treated with Choline deficiency co-treated with Folic Acid deficiency] results in increased expression of MCOLN2 mRNA (PMID 20938992)
- [the compound deficiency co-treated with Choline deficiency co-treated with Folic Acid deficiency] results in decreased expression of MCPH1 mRNA (PMID 20938992)
- [the compound deficiency co-treated with Choline deficiency co-treated with Folic Acid deficiency] results in increased methylation of MCU gene (PMID 20938992)
- [the compound deficiency co-treated with Choline deficiency co-treated with Folic Acid deficiency] results in increased expression of MCUB mRNA (PMID 20938992)
- [the compound deficiency co-treated with Choline deficiency co-treated with Folic Acid deficiency] results in increased expression of MDFIC mRNA (PMID 20938992)
- [the compound deficiency co-treated with Choline deficiency co-treated with Folic Acid deficiency] results in increased methylation of MDGA2 gene (PMID 20938992)
- [the compound deficiency co-treated with Choline deficiency co-treated with Folic Acid deficiency] results in increased expression of MDH1B mRNA (PMID 20938992)
- [the compound deficiency co-treated with Choline deficiency co-treated with Folic Acid deficiency] results in increased expression of MDK mRNA (PMID 20938992)
- [the compound deficiency co-treated with Choline deficiency co-treated with Folic Acid deficiency] results in increased expression of MDM1 mRNA (PMID 20938992)
- [the compound deficiency co-treated with Choline deficiency co-treated with Folic Acid deficiency] results in increased methylation of MDM2 gene (PMID 20938992)
- [the compound deficiency co-treated with Choline deficiency co-treated with Folic Acid deficiency] results in decreased methylation of and results in increased expression of ME2 (PMID 20938992)
- [the compound deficiency co-treated with Choline deficiency co-treated with Folic Acid deficiency] results in decreased methylation of ME2 gene (PMID 20938992)
- [the compound deficiency co-treated with Choline deficiency co-treated with Folic Acid deficiency] results in increased expression of ME2 mRNA (PMID 20938992)
- the compound promotes the reaction [MECP2 binds to RELN promoter] (PMID 16113080)
- [the compound deficiency co-treated with Choline deficiency co-treated with Folic Acid deficiency] results in decreased methylation of MED10 gene (PMID 20938992)
- [the compound deficiency co-treated with Choline deficiency co-treated with Folic Acid deficiency] results in decreased methylation of MED14 gene (PMID 20938992)
- [the compound deficiency co-treated with Choline deficiency co-treated with Folic Acid deficiency] results in decreased expression of MED25 mRNA (PMID 20938992)
- [the compound deficiency co-treated with Choline deficiency co-treated with Folic Acid deficiency] results in increased methylation of MED27 gene (PMID 20938992)
- [the compound deficiency co-treated with Choline deficiency co-treated with Folic Acid deficiency] results in increased methylation of MEF2A gene (PMID 20938992)
- [the compound deficiency co-treated with Choline deficiency co-treated with Folic Acid deficiency] results in increased expression of MEG3 mRNA (PMID 20938992)
- [the compound deficiency co-treated with Choline deficiency co-treated with Folic Acid deficiency] results in decreased methylation of MEIS1 gene (PMID 20938992)
- [the compound deficiency co-treated with Choline deficiency co-treated with Folic Acid deficiency] results in increased expression of MEIS1 mRNA (PMID 20938992)
- [the compound deficiency co-treated with Choline deficiency co-treated with Folic Acid deficiency] results in increased expression of MEIS3 mRNA (PMID 20938992)
- [the compound deficiency co-treated with Choline deficiency co-treated with Folic Acid deficiency] results in increased expression of MELK mRNA (PMID 20938992)
- [the compound deficiency co-treated with Choline deficiency co-treated with Folic Acid deficiency] results in increased expression of MELTF mRNA (PMID 20938992)
- [the compound deficiency co-treated with Choline deficiency co-treated with Folic Acid deficiency] results in increased expression of MEOX1 mRNA (PMID 20938992)
- [the compound deficiency co-treated with Choline deficiency co-treated with Folic Acid deficiency] results in increased expression of MEP1A mRNA (PMID 20938992)
- [the compound deficiency co-treated with Choline deficiency co-treated with Folic Acid deficiency] results in decreased methylation of and results in increased expression of MESP1 (PMID 20938992)
- [the compound deficiency co-treated with Choline deficiency co-treated with Folic Acid deficiency] results in decreased methylation of MESP1 gene (PMID 20938992)
- [the compound deficiency co-treated with Choline deficiency co-treated with Folic Acid deficiency] results in increased expression of MESP1 mRNA (PMID 20938992)
- [the compound deficiency co-treated with Choline deficiency co-treated with Folic Acid deficiency] results in decreased expression of MET mRNA (PMID 20938992)
- [the compound deficiency co-treated with Choline deficiency co-treated with Folic Acid deficiency] results in increased methylation of METTL2 gene (PMID 20938992)
- [the compound deficiency co-treated with Choline deficiency co-treated with Folic Acid deficiency] results in decreased methylation of METTL27 gene (PMID 20938992)
- [the compound deficiency co-treated with Choline deficiency co-treated with Folic Acid deficiency] results in decreased methylation of METTL3 gene (PMID 20938992)
- [the compound deficiency co-treated with Choline deficiency co-treated with Folic Acid deficiency] results in decreased methylation of METTL5 gene (PMID 20938992)
- [the compound deficiency co-treated with Choline deficiency co-treated with Folic Acid deficiency] results in decreased methylation of METTL6 gene (PMID 20938992)
- [the compound deficiency co-treated with Choline deficiency co-treated with Folic Acid deficiency] results in decreased methylation of METTL9 gene (PMID 20938992)
- [the compound deficiency co-treated with Choline deficiency co-treated with Folic Acid deficiency] results in increased expression of MFAP2 mRNA (PMID 20938992)
- [the compound deficiency co-treated with Choline deficiency co-treated with Folic Acid deficiency] results in increased expression of MFGE8 mRNA (PMID 20938992)
- [the compound deficiency co-treated with Choline deficiency co-treated with Folic Acid deficiency] results in decreased expression of MFHAS1 mRNA (PMID 20938992)
- [the compound deficiency co-treated with Choline deficiency co-treated with Folic Acid deficiency] results in increased expression of MFSD2 mRNA (PMID 20938992)
- [the compound deficiency co-treated with Choline deficiency co-treated with Folic Acid deficiency] results in decreased expression of MGAM mRNA (PMID 20938992)
- [the compound deficiency co-treated with Choline deficiency co-treated with Folic Acid deficiency] results in decreased expression of MGLL mRNA (PMID 20938992)
- [Choline deficiency co-treated with Folic Acid deficiency co-treated with the compound deficiency] results in increased expression of MGST2 mRNA (PMID 29127188)
- [the compound deficiency co-treated with Choline deficiency co-treated with Folic Acid deficiency] results in increased expression of MGST2 mRNA (PMID 20938992)
- [the compound deficiency co-treated with Choline deficiency co-treated with Folic Acid deficiency] results in increased expression of MIA mRNA (PMID 20938992)
- [the compound deficiency co-treated with Choline deficiency co-treated with Folic Acid deficiency] results in decreased expression of MIA2 mRNA (PMID 20938992)
- [the compound deficiency co-treated with Choline deficiency co-treated with Folic Acid deficiency] results in decreased methylation of MIB1 gene (PMID 20938992)
- [the compound deficiency co-treated with Choline deficiency co-treated with Folic Acid deficiency] results in decreased methylation of MIB2 gene (PMID 20938992)
- [the compound co-treated with Choline co-treated with Folic Acid co-treated with Betaine co-treated with Vitamin B 12 co-treated with Zinc co-treated with Phenobarbital] results in increased expression of MICAL1 mRNA (PMID 33549593)
- [the compound deficiency co-treated with Choline deficiency co-treated with Folic Acid deficiency] results in increased expression of MICAL1 mRNA (PMID 20938992)
- [the compound deficiency co-treated with Choline deficiency co-treated with Folic Acid deficiency] results in decreased expression of MICAL2 mRNA (PMID 20938992)
- [the compound deficiency co-treated with Choline deficiency co-treated with Folic Acid deficiency] results in increased expression of MICALL1 mRNA (PMID 20938992)
- [the compound deficiency co-treated with Choline deficiency co-treated with Folic Acid deficiency] results in increased methylation of MID1IP1 gene (PMID 20938992)
- [the compound deficiency co-treated with Choline deficiency co-treated with Folic Acid deficiency] results in decreased expression of MIEF2 mRNA (PMID 20938992)
- [the compound deficiency co-treated with Choline deficiency co-treated with Folic Acid deficiency] results in increased methylation of MIER3 gene (PMID 20938992)
- [the compound deficiency co-treated with Choline deficiency co-treated with Folic Acid deficiency] results in increased expression of MILL2 mRNA (PMID 20938992)
- [the compound deficiency co-treated with Choline deficiency co-treated with Folic Acid deficiency] results in increased methylation of MINK1 gene (PMID 20938992)
- [the compound deficiency co-treated with Choline deficiency co-treated with Folic Acid deficiency] results in increased expression of MINPP1 mRNA (PMID 20938992)
- [the compound deficiency co-treated with Choline deficiency co-treated with Folic Acid deficiency] results in increased expression of MIOX mRNA (PMID 20938992)
- [the compound deficiency co-treated with Choline deficiency co-treated with Folic Acid deficiency] results in decreased expression of MIR101A mRNA (PMID 20548288)
- [the compound deficiency co-treated with Choline deficiency co-treated with Folic Acid deficiency] results in decreased expression of MIR101B mRNA (PMID 20548288)
- [the compound deficiency co-treated with Choline deficiency co-treated with Folic Acid deficiency] results in decreased expression of MIR107 mRNA (PMID 20548288)
- [Choline deficiency co-treated with the compound deficiency] results in increased expression of MIR122 mRNA (PMID 24217942)
- [the compound deficiency co-treated with Choline deficiency co-treated with Folic Acid deficiency] results in decreased expression of MIR122 mRNA (PMID 20548288)
- [the compound deficiency co-treated with Choline deficiency co-treated with Folic Acid deficiency] results in increased expression of MIR1224 mRNA (PMID 20548288)
- [the compound deficiency co-treated with Choline deficiency co-treated with Folic Acid deficiency] results in decreased expression of MIR130A mRNA (PMID 20548288)
- [the compound deficiency co-treated with Choline deficiency co-treated with Folic Acid deficiency] results in increased expression of MIR134 mRNA (PMID 20548288)
- [the compound deficiency co-treated with Choline deficiency co-treated with Folic Acid deficiency] results in decreased expression of MIR137 mRNA (PMID 20548288)
- [the compound deficiency co-treated with Choline deficiency co-treated with Folic Acid deficiency] results in decreased expression of MIR151 mRNA (PMID 20548288)
- [the compound deficiency co-treated with Choline deficiency co-treated with Folic Acid deficiency] results in increased expression of MIR155 mRNA (PMID 20548288)
- [[the compound deficiency co-treated with Choline deficiency co-treated with Folic Acid deficiency] results in increased expression of MIR155 mRNA] which results in decreased expression of SOCS1 protein (PMID 20548288)
- [the compound deficiency co-treated with Choline deficiency co-treated with Folic Acid deficiency] results in decreased expression of MIR15A mRNA (PMID 20548288)
- [the compound deficiency co-treated with Choline deficiency co-treated with Folic Acid deficiency] results in increased expression of MIR15B mRNA (PMID 20548288)
- [the compound deficiency co-treated with Choline deficiency co-treated with Folic Acid deficiency] results in increased expression of MIR183 mRNA (PMID 20548288)
- [the compound deficiency co-treated with Choline deficiency co-treated with Folic Acid deficiency] results in increased expression of MIR1894 mRNA (PMID 20548288)
- [the compound deficiency co-treated with Choline deficiency co-treated with Folic Acid deficiency] results in decreased expression of MIR191 mRNA (PMID 20548288)
- [the compound deficiency co-treated with Choline deficiency co-treated with Folic Acid deficiency] results in decreased expression of MIR192 mRNA (PMID 20548288)
- [the compound deficiency co-treated with Choline deficiency co-treated with Folic Acid deficiency] results in decreased expression of MIR1948 mRNA (PMID 20548288)
- [the compound deficiency co-treated with Choline deficiency co-treated with Folic Acid deficiency] results in increased expression of MIR1983 mRNA (PMID 20548288)
- [the compound deficiency co-treated with Choline deficiency co-treated with Folic Acid deficiency] results in increased expression of MIR200B mRNA (PMID 20548288)
- [the compound deficiency co-treated with Choline deficiency co-treated with Folic Acid deficiency] results in increased expression of MIR200C mRNA (PMID 20548288)
- [the compound deficiency co-treated with Choline deficiency co-treated with Folic Acid deficiency] results in decreased expression of MIR203 mRNA (PMID 20548288)
- [the compound deficiency co-treated with Choline deficiency co-treated with Folic Acid deficiency] results in increased expression of MIR214 mRNA (PMID 20548288)
- [the compound deficiency co-treated with Choline deficiency co-treated with Folic Acid deficiency] results in increased expression of MIR216B mRNA (PMID 20548288)
- [the compound deficiency co-treated with Choline deficiency co-treated with Folic Acid deficiency] results in increased expression of MIR217 mRNA (PMID 20548288)
- [the compound deficiency co-treated with Choline deficiency co-treated with Folic Acid deficiency] results in decreased expression of MIR22 mRNA (PMID 20548288)
- [the compound deficiency co-treated with Choline deficiency co-treated with Folic Acid deficiency] results in increased expression of MIR221 mRNA (PMID 20548288)
- [the compound deficiency co-treated with Choline deficiency co-treated with Folic Acid deficiency] results in increased expression of MIR222 mRNA (PMID 20548288)
- [the compound deficiency co-treated with Choline deficiency co-treated with Folic Acid deficiency] results in increased expression of MIR224 mRNA (PMID 20548288)
- [the compound deficiency co-treated with Choline deficiency co-treated with Folic Acid deficiency] results in decreased expression of MIR29C mRNA (PMID 20548288)
- [the compound deficiency co-treated with Choline deficiency co-treated with Folic Acid deficiency] results in decreased expression of MIR30A mRNA (PMID 20548288)
- [the compound deficiency co-treated with Choline deficiency co-treated with Folic Acid deficiency] results in decreased expression of MIR30D mRNA (PMID 20548288)
- [the compound deficiency co-treated with Choline deficiency co-treated with Folic Acid deficiency] results in decreased expression of MIR30E mRNA (PMID 20548288)
- [the compound deficiency co-treated with Choline deficiency co-treated with Folic Acid deficiency] results in decreased expression of MIR31 mRNA (PMID 20548288)
- [the compound deficiency co-treated with Choline deficiency co-treated with Folic Acid deficiency] results in increased expression of MIR346 mRNA (PMID 20548288)
- [the compound deficiency co-treated with Choline deficiency co-treated with Folic Acid deficiency] results in increased expression of MIR34A mRNA (PMID 20548288)
- [the compound deficiency co-treated with Choline deficiency co-treated with Folic Acid deficiency] results in decreased expression of MIR351 mRNA (PMID 20548288)
- [the compound deficiency co-treated with Choline deficiency co-treated with Folic Acid deficiency] results in increased expression of MIR379 mRNA (PMID 20548288)
- [the compound deficiency co-treated with Choline deficiency co-treated with Folic Acid deficiency] results in increased expression of MIR382 mRNA (PMID 20548288)
- [the compound deficiency co-treated with Choline deficiency co-treated with Folic Acid deficiency] results in increased expression of MIR421 mRNA (PMID 20548288)
- [the compound deficiency co-treated with Choline deficiency co-treated with Folic Acid deficiency] results in decreased expression of MIR425 mRNA (PMID 20548288)
- [the compound deficiency co-treated with Choline deficiency co-treated with Folic Acid deficiency] results in increased expression of MIR429 mRNA (PMID 20548288)
- [the compound deficiency co-treated with Choline deficiency co-treated with Folic Acid deficiency] results in decreased expression of MIR455 mRNA (PMID 20548288)
- [the compound deficiency co-treated with Choline deficiency co-treated with Folic Acid deficiency] results in increased expression of MIR466G mRNA (PMID 20548288)
- [the compound deficiency co-treated with Choline deficiency co-treated with Folic Acid deficiency] results in increased expression of MIR466H mRNA (PMID 20548288)
- [the compound deficiency co-treated with Choline deficiency co-treated with Folic Acid deficiency] results in increased expression of MIR466I mRNA (PMID 20548288)
- [the compound deficiency co-treated with Choline deficiency co-treated with Folic Acid deficiency] results in increased expression of MIR466J mRNA (PMID 20548288)
- [the compound deficiency co-treated with Choline deficiency co-treated with Folic Acid deficiency] results in decreased expression of MIR486 mRNA (PMID 20548288)
- [the compound deficiency co-treated with Choline deficiency co-treated with Folic Acid deficiency] results in increased expression of MIR669C mRNA (PMID 20548288)

Compound: Methionine (MeSH D008715)
